MetaCyc pathway: D-xylose degradation III

6 reactions in ModelSEED biochemistry, ordered through shared intermediates.

1. rxn01042 | D-xylose:NADP+ 1-oxidoreductase | NADP + Xylose <=> NADPH + H+ + D-Xylonolactone | EC 1.1.1.179
2. rxn22685 | D-xylonolactonase | H2O + D-Xylonolactone => H+ + D-xylonate | EC 3.1.1.-, 3.1.1.M11; dG'0 -4.5 +/- 0.6 kcal/mol (eQuilibrator)
3. rxn27446 | xylonate dehydratase | D-xylonate => H2O + 2-Dehydro-3-deoxy-D-pentonate | EC 4.2.1.82; dG'0 -9.7 +/- 0.7 kcal/mol (eQuilibrator)
4. rxn01633 | 2-Dehydro-3-deoxy-L-arabinonate hydro-lyase | 2-dehydro-3-deoxy-L-arabinonate => H2O + 2,5-Dioxopentanoate | EC 4.2.1.141, 4.2.1.43; dG'0 -8.1 +/- 0.3 kcal/mol (eQuilibrator)
5. rxn00196 | 2,5-dioxopentanoate:NADP+ 5-oxidoreductase | H2O + NADP + 2,5-Dioxopentanoate => NADPH + 2-Oxoglutarate + 2 H+ | EC 1.2.1.26, 1.2.1.3; dG'0 -9.2 +/- 0.6 kcal/mol (eQuilibrator)
6. rxn15187 | D-xylose:NADP+ 1-oxidoreductase | NADP + alpha-D-Xylose <=> NADPH + H+ + D-Xylonolactone | EC 1.1.1.179; dG'0 -2.2 +/- 0.5 kcal/mol (eQuilibrator)

Classes: Xylose Degradation; Sugar Alcohol Degradation; Sugar Degradation; Sugar Derivative Degradation; Carbohydrate Degradation; Secondary Metabolite Degradation; Degradation/Utilization/Assimilation

Contained in: superpathway of pentose and pentitol degradation